microRNA: hsa-miR-4753-5p
Species: Homo sapiens
Database: miRTarBase
Content: experimentally tested microRNA to target interactions; genes are those of the organism named

Weak evidence from HITS-CLIP, PMID 19536157 (4):
ARL6IP4 SNED1 ADCY5 RANGAP1

Weak evidence from HITS-CLIP, PMID 23313552 (4):
- DBR1 (debranching RNA lariats 1)
- KLHL26 (kelch like family member 26)
- USP8 (ubiquitin specific peptidase 8)
- USP9Y (ubiquitin specific peptidase 9 Y-linked)

Weak evidence from HITS-CLIP, PMID 23824327 (24):
- ADAM19 (ADAM metallopeptidase domain 19)
- CDKL1 (cyclin dependent kinase like 1)
- CIMIP5 (ciliary microtubule inner protein 5)
- CYP51A1 (cytochrome P450 family 51 subfamily A member 1)
- FBXO9 (F-box protein 9)
- GLRX2 (glutaredoxin 2)
- INAVA (innate immunity activator)
- LRIG1 (leucine rich repeats and immunoglobulin like domains 1)
- NETO2 (neuropilin and tolloid like 2)
- NICN1 (nicolin 1, tubulin polyglutamylase complex subunit)
- OR7D2 (olfactory receptor family 7 subfamily D member 2)
- PAFAH1B2 (platelet activating factor acetylhydrolase 1b catalytic subunit 2)
- PAK3 (p21 (RAC1) activated kinase 3)
- PYCARD (PYD and CARD domain containing)
- R3HDM2 (R3H domain containing 2)
- SLC25A34 (solute carrier family 25 member 34)
- SLC25A36 (solute carrier family 25 member 36)
- SSTR3 (somatostatin receptor 3)
- TCF7L2 (transcription factor 7 like 2)
- TRPM6 (transient receptor potential cation channel subfamily M member 6)
- ZBTB3 (zinc finger and BTB domain containing 3)
- ZFYVE9 (zinc finger FYVE-type containing 9)
- ZNF440 (zinc finger protein 440)
- ZNF446 (zinc finger protein 446)

Weak evidence from HITS-CLIP, PMID 27418678 (1):
GNA11

Weak evidence from PAR-CLIP, PMID 20371350 (15):
- NUFIP2 (nuclear FMR1 interacting protein 2)
- DNAAF2 (dynein axonemal assembly factor 2)
- RFX1 (regulatory factor X1)
- LMNB1 (lamin B1)
- SDE2 (spliceosome associated SDE2)
- CTDSP1 (CTD small phosphatase 1)
- EFHC1 (EF-hand domain containing 1)
- SLFN11 (schlafen family member 11)
- ADIPOR2 (adiponectin receptor 2)
- CDT1 (chromatin licensing and DNA replication factor 1)
- POLE3 (DNA polymerase epsilon 3, accessory subunit)
- ZNF772 (zinc finger protein 772)
- ZBTB18 (zinc finger and BTB domain containing 18)
- RHOA (ras homolog family member A)
- AKT2 (AKT serine/threonine kinase 2)

Weak evidence from PAR-CLIP, PMID 21572407 (3):
ARPP19, C19orf47, NR6A1

Weak evidence from PAR-CLIP, PMID 22012620 (9):
ADARB2 HADHB NSD1 TAF1D TMEM64 TNFRSF10D TRUB1 TYRP1 ZNF626

Weak evidence from PAR-CLIP, PMID 22100165 (19):
ZC3H12A TNRC6B THRB KCNN3 ZNF439 HDLBP UBE4B CEP170 ALG14 ROCK1 SLC35G1 ZNF736 LIMD1 ELL2 SRPK1 NOC3L SERINC5 OCRL NDUFV3

Weak evidence from PAR-CLIP, PMID 22291592 (4):
DDX39A DGCR6L FBXO41 POFUT1

Weak evidence from PAR-CLIP, PMID 23592263 (9):
CDK6, COASY, CRY2, GBA2, LTBP2, PEBP1, SDC4, TACC2, WAC

Weak evidence from PAR-CLIP, PMID 23708386 (3):
ATG7, CNGA2, EZHIP

Weak evidence from PAR-CLIP, PMID 26701625 (9):
ERRFI1, STK4, NPTXR, SBK1, EIF5, KHNYN, TMEM127, PXN, VAV2

Weak evidence from PAR-CLIP, PMID 27292025 (5):
ABHD12 ACVRL1 POLR1A RETSAT SDK2
